# KATNBL1
Organism: Homo sapiens

Complexes listed under this subunit:
Katanin complex, KATNAL2-KATNBL1 variant: KATNAL2 x6, KATNBL1 x6 [ComplexPortal; PMID 29752405, 14755292, 28783150, 28436967]
Katanin complex, KATNAL1-KATNBL1 variant: KATNAL1 x6, KATNBL1 x6 [ComplexPortal, hu.MAP3; PMID 29752405, 14755292, 28783150, 28436967]